Ethylene biosynthesis via S-adenosyl-L-methionine in Prunus mume (Japanese apricot) (Armeniaca mume)

Class: Alkene biosynthesis

Sub-pathway: ethylene from S-adenosyl-L-methionine
Step 1 of 2: 1-aminocyclopropane-1-carboxylate synthase 1, gene ACS1, UniProt Q9MB95, EC 4.4.1.14
  S-adenosyl-L-methionine = 1-aminocyclopropane-1-carboxylate + S-methyl-5'-thioadenosine + H(+) [RHEA:21744]
  Cofactors: pyridoxal 5'-phosphate
Step 2 of 2: 1-aminocyclopropane-1-carboxylate oxidase, gene ACO1, UniProt Q9MB94, EC 1.14.17.4
  1-aminocyclopropane-1-carboxylate + L-ascorbate + O2 = ethene + L-dehydroascorbate + hydrogen cyanide + CO2 + 2 H2O [RHEA:23640]
  Cofactors: Fe cation
